Flavanone 3-hydroxylase (F3H, UniProt Q9S818)

Organism: Arabidopsis thaliana
Cofactors: Fe2+, Ascorbic acid
EC: 1.14.11.9

Function:
Flavanone 3-hydroxylase (F3H), located in the cytosol, is a 2-oxoglutarate-dependent dioxygenase that catalyzes multiple reactions in flavonoid biosynthesis whereby 2S-flavanones are 3-beta-hydroxylated to 2R,3R-dihydroflavonols. F3H converts naringenin to dihydrokaempferol and converts eriodictyol to dihydroquercetin (taxifolin). F3H requires Fe2+ and ascorbate as cofactors.

Reactions catalysed:
Naringenin + Oxoglutaric acid + Oxygen => Aromadendrin + Succinic acid + Carbon dioxide
Eriodictyol + Oxoglutaric acid + Oxygen => Taxifolin + Succinic acid + Carbon dioxide
Pinocembrin + Oxoglutaric acid + Oxygen => Pinobanksin + Succinic acid + Carbon dioxide
Liquiritigenin + Oxoglutaric acid + Oxygen => Garbanzol + Succinic acid + Carbon dioxide
Butin + Oxoglutaric acid + Oxygen => Fustin + Succinic acid + Carbon dioxide
Pinobanksin + Oxoglutaric acid + Oxygen => Norizalpinin + Succinic acid + Carbon dioxide + Water